# nr4a2b, nuclear receptor subfamily 4, group A, member 2b (Danio rerio)

Lipid-related gene in the LIPID MAPS Proteome Database (LMP011815). Gene ID 436679. UniProt Q6DH08.

Synonyms: ngf1b; nr4a2; nurr1; zgc:92696
Similarity: Belongs to the nuclear hormone receptor family.
Similarity: Contains nuclear receptor DNA-binding domain.
GO function: ligand-activated sequence-specific DNA binding RNA polymerase II transcription factor activity (IEA); sequence-specific DNA binding (IEA); steroid hormone receptor activity (IEA); zinc ion binding (IEA)
GO process: central nervous system neuron differentiation (IMP); dopaminergic neuron differentiation (IGI); forebrain neuron development (IMP)
GO component: nucleus (IEA)
Domains: NURR_rcpt; Nuc_orph_rcpt; Nuclear hormone receptor, ligand-binding; Nuclear hormone receptor, ligand-binding, core; Steroid hormone receptor; Zinc finger, NHR/GATA-type; Zinc finger, nuclear hormone receptor-type